Cals
Organism: Drosophila melanogaster
Protein name: Calsyntenin-1

Ligands in cell-cell communication lists:
Ag5r: listed by FlyPhoneDB2; other; moderate rank; prediction
Ag5r2: listed by FlyPhoneDB2; other; moderate rank; prediction
BthD (Selenoprotein BthD): listed by FlyPhoneDB2; other; low rank; prediction
Cals (Calsyntenin-1): listed by FlyPhoneDB2; other; high rank; annotation
PGRP-SC2 (Peptidoglycan-recognition protein SC2): listed by FlyPhoneDB2; other; low rank; prediction